Relations of Homo sapiens MMP8 in Comparative Toxicogenomics Database, through Pathway Commons
This database curates links between chemicals and genes. Its gene-to-gene pairs are inferred by rule, often only because both genes are linked to the same chemical, so the cited papers may not show a direct effect.

MMP8 is affected by (-)-epigallocatechin 3-gallate [PMID 31252129]; 1,10-phenanthroline [PMID 15057751]; 3-hydroxypicolinic acid [PMID 21189019]; CGP 52608 [PMID 28238834]; S-(1,2-dichlorovinyl)-L-cysteine [PMID 35811015]; Zinc deficiency [PMID 16979875]; all-trans-retinoic acid [PMID 33167477]; aluminium oxide [PMID 19464052]; calcitriol [PMID 26485663]; dieckol [PMID 33164846]; doxycycline [PMID 17267227]; ethyl methanesulfonate [PMID 23649840]; ethylenediaminetetraacetic acid [PMID 15057751]; formaldehyde [PMID 23649840]; lipopolysaccharide [PMID 18625914, 35811015]; methyl methanesulfonate [PMID 23649840]; ozone [PMID 26035830]; perfluorohexanesulfonic acid [PMID 25812627]; perfluorooctane-1-sulfonic acid [PMID 25812627]; perfluorooctanoic acid [PMID 25812627]; phorbol 13-acetate 12-myristate [PMID 16979875]; prinomastat [PMID 17267227]; simvastatin [PMID 18625914]; tetracycline [PMID 17267227].
MMP8 is in a complex with RORA.